Pathway: CTP biosynthesis via salvage pathway
Organism: Shewanella putrefaciens (strain CN-32 / ATCC BAA-453)

Class: Pyrimidine metabolism

Sub-pathway: CTP from cytidine
Step 1 of 3: Uridine kinase, gene udk (Sputcn32_2218), UniProt A4Y7K6, EC 2.7.1.48
  uridine + ATP = UMP + ADP + H(+) [RHEA:16825]
  cytidine + ATP = CMP + ADP + H(+) [RHEA:24674]
  Location: Cytoplasm
  Evidence for the pathway: by sequence model
